long-chain-3-hydroxyacyl-CoA dehydrogenase
EC 1.1.1.211
Class: Oxidoreductases > Acting on the CH-OH group of donors > With NAD+ or NADP+ as acceptor
Systematic name: long-chain-(S)-3-hydroxyacyl-CoA:NAD+ oxidoreductase
Also called: beta-hydroxyacyl-CoA dehydrogenase; long-chain 3-hydroxyacyl coenzyme A dehydrogenase; 3-hydroxyacyl-CoA dehydrogenase; LCHAD

Reaction:
  a long-chain (S)-3-hydroxyacyl-CoA + NAD+ = a long-chain 3-oxoacyl-CoA + NADH + H+

Reactions in KEGG:
  (3S)-3-Hydroxyacyl-CoA + NAD+ <=> 3-Oxoacyl-CoA + NADH + H+ (R01778)
  (S)-3-Hydroxyhexadecanoyl-CoA + NAD+ <=> 3-Oxopalmitoyl-CoA + NADH + H+ (R04737)
  (S)-3-Hydroxytetradecanoyl-CoA + NAD+ <=> 3-Oxotetradecanoyl-CoA + NADH (R04739)
  (S)-3-Hydroxydodecanoyl-CoA + NAD+ <=> 3-Oxododecanoyl-CoA + NADH + H+ (R04741)
  (S)-Hydroxydecanoyl-CoA + NAD+ <=> 3-Oxodecanoyl-CoA + NADH + H+ (R04743)
  (S)-3-Hydroxyoctanoyl-CoA + NAD+ <=> 3-Oxooctanoyl-CoA + NADH + H+ (R04745)
  (S)-Hydroxyhexanoyl-CoA + NAD+ <=> 3-Oxohexanoyl-CoA + NADH + H+ (R04748)
  3-Hydroxy-OPC8-CoA + NAD+ <=> 3-Oxo-OPC8-CoA + NADH + H+ (R07890)
  3-Hydroxy-OPC6-CoA + NAD+ <=> 3-Oxo-OPC6-CoA + NADH + H+ (R07894)
  3-Hydroxy-OPC4-CoA + NAD+ <=> 3-Oxo-OPC4-CoA + NADH + H+ (R07898)

Substrates:
  long-chain (S)-3-hydroxyacyl-CoA; NAD+

Products:
  long-chain 3-oxoacyl-CoA; NADH; H+

Pathways:
  Fatty acid elongation (map00062)
  Fatty acid degradation (map00071)
  Metabolic pathways (map01100)

Comment:
  This enzyme was purified from the mitochondrial inner membrane. The enzyme has a preference for long-chain substrates, and activity with a C16 substrate was 6- to 15-fold higher than with a C4 substrate (cf. EC 1.1.1.35 3-hydroxyacyl-CoA dehydrogenase).

Orthologs:
  enoyl-CoA hydratase/3-hydroxyacyl-CoA dehydrogenase (MFP2, K10527): Arabidopsis MFP2, AIM1
  enoyl-CoA hydratase / long-chain 3-hydroxyacyl-CoA dehydrogenase (HADHA, K07515): human HADHA

History:
  EC 1.1.1.211 created 1986

References:
  El-Fakhri M and Middleton B. The existence of an inner-membrane-bound, long acyl-chain-specific 3-hydroxyacyl-CoA dehydrogenase in mammalian mitochondria. Biochim Biophys Acta 713:270-9 (1982) PMID:7150615
